Relations of Homo sapiens DCLK1 in PhosphoSitePlus, through Pathway Commons

DCLK1 controls phosphorylation of CCAR1 [PMID 17081983, 35522902].